MNXR121329: RXN-1801.c

Reaction: sucrose + Nystose = 2 1(F)-beta-D-fructosylsucrose
Mass and charge balanced.
Compounds:
- sucrose (MNXM1104180; chebi:17992), C12H22O11, charge 0, SMILES OC[C@H]1O[C@@](CO)(O[C@H]2O[C@H](CO)[C@@H](O)[C@H](O)[C@H]2O)[C@@H](O)[C@@H]1O
- Nystose (MNXM737726; chebi:193929), C24H42O21, charge 0, SMILES OC[C@H]1O[C@@](CO)(OC[C@@]2(OC[C@@]3(O[C@H]4O[C@H](CO)[C@@H](O)[C@H](O)[C@H]4O)O[C@H](CO)[C@@H](O)[C@@H]3O)O[C@H](CO)[C@@H](O)[C@@H]2O)[C@@H](O)[C@@H]1O
- 1(F)-beta-D-fructosylsucrose (MNXM6568; chebi:16885), C18H32O16, charge 0, SMILES OC[C@H]1O[C@@](CO)(OC[C@@]2(O[C@H]3O[C@H](CO)[C@@H](O)[C@H](O)[C@H]3O)O[C@H](CO)[C@@H](O)[C@@H]2O)[C@@H](O)[C@@H]1O
EC numbers: 2.4.1.100 (2,1-fructan:2,1-fructan 1-fructosyltransferase)

The same reaction in each source database:
- MetaCyc RXN-1801: 2 1-kestotriose => 1,1-kestotetraose + sucrose
- ModelSEED rxn23732 (RXN-1801.c): 2 1F-beta-D-Fructosylsucrose = Sucrose + Inulin
- ModelSEED rxn23733 (RXN-1801.v): 2 1F-beta-D-Fructosylsucrose = Sucrose + Inulin
